cAMP-activated global transcriptional regulator CRP (crp, UniProt P0ACJ8)

Organism: Escherichia coli K-12
Copies in the complex: 2

Reactions it takes part in:
cAMP-activated global transcriptional regulator CRP + cAMP => cAMP-activated global transcriptional regulator CRP + cAMP
cAMP-activated global transcriptional regulator CRP + 2 cAMP => cAMP+CAP
2 cAMP-activated global transcriptional regulator CRP + cAMP => CRP-cAMP DNA-binding transcriptional dual regulator

Regulation:
cAMP-activated global transcriptional regulator CRP activates (+) Activator binding site

Function:
A global transcription regulator. Complexes with cyclic AMP (cAMP) which allosterically activates DNA binding (to consensus sequence 5'-AAATGTGATCTAGATCACATTT-3') to directly regulate the transcription of about 300 genes in about 200 operons and indirectly regulate the expression of about half the genome. There are 3 classes of CRP promoters; class I promoters have a single CRP-binding site upstream of the RNA polymerase (RNAP)-binding site, whereas in class II promoters the single CRP- and RNAP-binding site overlap, CRP making multiple contacts with RNAP. Class III promoters require multiple activator molecules, including at least one CRP dimer. It can act as an activator, repressor, coactivator or corepressor. Induces a severe bend in DNA (about 87 degrees), bringing upstream promoter elements into contact with RNAP. Acts as a negative regulator of its own synthesis as well as for adenylate cyclase (cyaA), which generates cAMP. High levels of active CRP are detrimental to growth (PubMed:16260780). Plays a major role in carbon catabolite repression (CCR). CCR involves cAMP, adenylate cyclase (cyaA), CRP and the EIIA-Glc component of the PTS (crr). In the presence of glucose EIIA-Glc is dephosphorylated, and does not activate adenylate cyclase, leading to reduced cAMP and thus decreased CRP activity. Also plays a role in many other processes (see PubMed:22573269).